AGO1: pathway-derived functional interactions
Reactome functional interaction network. Organism: Homo sapiens.

- AGO1 is acted on by [expression control] CTCF.
- AGO1 is functionally linked, without direction, to [same complex, same reaction, shared input] TNRC6A, TNRC6B, TNRC6C.
- AGO1 is functionally linked, without direction, to [same complex, same reaction] MOV10.
- AGO1 is functionally linked, without direction, to [same complex, shared input] H3-3A, H3C1, H3C15, H4C1, POLR2A, POLR2B, POLR2C, POLR2D, POLR2E, POLR2F, POLR2G, POLR2H, POLR2I, POLR2J, POLR2K, POLR2L.
- AGO1 is functionally linked, without direction, to [same reaction] AGO2, AGO3, AGO4.